A KEGG ortholog group

Reactions catalysed:
* D-Galactose 6-phosphate <=> D-Tagatose 6-phosphate (R03240)

Pathways:
* Galactose metabolism (map00052)
* Metabolic pathways (map01100)

Functional classification:
* Enzymes > 5. Isomerases > 5.3  Intramolecular oxidoreductases > 5.3.1  Interconverting aldoses and ketoses, and related compounds > 5.3.1.26  this ortholog

Name of this ortholog: galactose-6-phosphate isomerase
KEGG ortholog K01819
Symbol: lacA_B
EC: 5.3.1.26

Cross-references:
* GO: 0050044

References:
* van Rooijen RJ et al. Molecular cloning, characterization, and nucleotide sequence of the tagatose 6-phosphate pathway gene cluster of the lactose operon of Lactococcus lactis. J Biol Chem 266:7176-81 (1991) PMID:1901863
